morusin
Sus scrofa, Comparative Toxicogenomics Database, MeSH C057451

Morusin results in decreased activity of protein:
- PNLIP (PMID 30032067)
